2-C-methyl-D-erythritol 2,4-cyclodiphosphate synthase (gene ISPF, UniProt Q2GIK8, HMDBP12247); also called MECDP-synthase, MECPP-synthase, MECPS

Organism: Anaplasma phagocytophilum str. HZ
EC: 4.6.1.12
Specific function: Involved in the biosynthesis of isopentenyl diphosphate (IPP) and dimethylallyl diphosphate (DMAPP), two major building blocks of isoprenoid compounds. Catalyzes the conversion of 4-diphosphocytidyl-2-C-methyl-D-erythritol 2-phosphate (CDP-ME2P) to 2-C-methyl-D-erythritol 2,4-cyclodiphosphate (ME-CPP) with a corresponding release of cytidine 5-monophosphate (CMP).
Domains: YgbB (PF02542)

Associated metabolites:
2-C-Methyl-D-erythritol

Pathways:
Biosynthesis of secondary metabolites (map01110); isopentenyl diphosphate biosynthesis via DXP pathway; Terpenoid backbone biosynthesis (map00900)

Gene Ontology:
Biological process: terpenoid biosynthetic process; isopentenyl diphosphate biosynthetic process, methylerythritol 4-phosphate pathway
Molecular function: metal ion binding; 2-C-methyl-D-erythritol 2,4-cyclodiphosphate synthase activity

References:
PMID 16482227